Neutral Glycosphingolipids
Homo sapiens, Comparative Toxicogenomics Database, MeSH D020383

Effects on cell and tissue processes:
- [Cyclosporine results in decreased glycosphingolipid biosynthetic process] which results in decreased abundance of Neutral Glycosphingolipids, in Jurkat Cells (PMID 14662772)
